L-histidine biosynthesis in Aeromonas salmonicida (strain A449)

Class: Amino-acid biosynthesis

Sub-pathway: L-histidine from 5-phospho-alpha-D-ribose 1-diphosphate
Step 1 of 9: ATP phosphoribosyltransferase, gene hisG (ASA_2101), UniProt A4SMP5, EC 2.4.2.17
  1-(5-phospho-beta-D-ribosyl)-ATP + diphosphate = 5-phospho-alpha-D-ribose 1-diphosphate + ATP [RHEA:18473]
  Cofactors: Mg(2+)
  Regulation: Feedback inhibited by histidine.
  Location: Cytoplasm
  Evidence for the pathway: by sequence model
Step 4 of 9: 1-(5-phosphoribosyl)-5-[(5-phosphoribosylamino)methylideneamino] imidazole-4-carboxamide isomerase, gene hisA (ASA_2106), UniProt A4SMQ0, EC 5.3.1.16
  1-(5-phospho-beta-D-ribosyl)-5-[(5-phospho-beta-D-ribosylamino)methylideneamino]imidazole-4-carboxamide = 5-[(5-phospho-1-deoxy-D-ribulos-1-ylimino)methylamino]-1-(5-phospho-beta-D-ribosyl)imidazole-4-carboxamide [RHEA:15469]
  Location: Cytoplasm
  Evidence for the pathway: by sequence model
Step 5 of 9: Imidazole glycerol phosphate synthase subunit HisF, gene hisF (ASA_2110), UniProt A4SMQ4, EC 4.3.2.10
  5-[(5-phospho-1-deoxy-D-ribulos-1-ylimino)methylamino]-1-(5-phospho-beta-D-ribosyl)imidazole-4-carboxamide + L-glutamine = D-erythro-1-(imidazol-4-yl)glycerol 3-phosphate + 5-amino-1-(5-phospho-beta-D-ribosyl)imidazole-4-carboxamide + L-glutamate + H(+) [RHEA:24793]
  Location: Cytoplasm
  Function: IGPS catalyzes the conversion of PRFAR and glutamine to IGP, AICAR and glutamate. The HisF subunit catalyzes the cyclization activity that produces IGP and AICAR from PRFAR using the ammonia provided by the HisH subunit.
  Evidence for the pathway: by sequence model
Step 7 of 9: Histidinol-phosphate aminotransferase, gene hisC (ASA_2103), UniProt A4SMP7, EC 2.6.1.9
  L-histidinol phosphate + 2-oxoglutarate = 3-(imidazol-4-yl)-2-oxopropyl phosphate + L-glutamate [RHEA:23744]
  Cofactors: pyridoxal 5'-phosphate
  Evidence for the pathway: by sequence model
